Water
Sparus aurata, Comparative Toxicogenomics Database, MeSH D014867

Interactions in context:
- AQP1A.1 protein results in increased transport of Water (PMID 19571262)
- Mercuric Chloride inhibits the reaction [AQP1A.1 protein results in increased transport of Water] (PMID 19571262)
